A lipid-related gene of Arabidopsis thaliana (LIPID MAPS Proteome Database).

Function: Subunit of the adaptor protein complex 2 (AP-2). Adaptor protein complexes function in protein transport via transport vesicles in different membrane traffic pathways. Adaptor protein complexes are vesicle coat components and appear to be involved in cargo selection and vesicle formation. AP-2 is involved in clathrin-dependent endocytosis in which cargo proteins are incorporated into vesicles surrounded by clathrin (clathrin-coated vesicles, CCVs) which are destined for fusion with the early endosome. The complex binds polyphosphoinositides. {ECO:0000269 PubMed:15054111}.
Similarity: Belongs to the adaptor complexes large subunit family. {ECO:0000305}.
Similarity: Contains 1 GAE domain. {ECO:0000305}.
Similarity: Contains 4 HEAT repeats. {ECO:0000305}.
Subcellular Location: Cell membrane {ECO:0000269 PubMed:15574830, ECO:0000269 PubMed:17644812}. Membrane, coated pit {ECO:0000250}; Peripheral membrane protein {ECO:0000250}; Cytoplasmic side {ECO:0000250}. Note=Component of the coat surrounding the cytoplasmic face of coated vesicles in the plasma membrane. {ECO:0000250}.
Subunit: Adaptor protein complex 2 (AP-2) is a heterotetramer composed of two large adaptins (alpha-type and beta-type subunits), a medium adaptin (mu-type subunit) and a small adaptin (sigma-type subunit) (By similarity). Interacts with AP180. {ECO:0000250, ECO:0000269 PubMed:15054111}.
KEGG pathways: Endocytosis
GO function: lipid binding (IEA); protein transporter activity (IEA)
GO process: endocytosis (IEA); intracellular protein transport (IEA)
GO component: clathrin adaptor complex (IEA); coated pit (IEA); plasma membrane (IDA)
Domains: Adaptor protein complex AP-2, alpha subunit; Armadillo-like helical; Armadillo-type fold; Clathrin adaptor, alpha-adaptin, appendage, C-terminal subdomain; Clathrin adaptor, alpha-adaptin, appendage, Ig-like subdomain; Clathrin adaptor, alpha/beta/gamma-adaptin, appendage, Ig-like subdomain; Clathrin alpha-adaptin/coatomer adaptor, appendage, C-terminal subdomain; Clathrin/coatomer adaptor, adaptin-like, N-terminal; Coatomer/calthrin adaptor appendage, C-terminal subdomain; Coatomer/clathrin adaptor appendage, Ig-like subdomain

Name of this entry: AT5G22780, AP-2 complex subunit alpha-2 (Arabidopsis thaliana).